Transition from npBAF to nBAF complex during cortical development
Cooperation of Transcription Factor PAX6 with Chromatin-Remodeling Complex BAF During Embryonic Development in Mammals. Asya Azieva, et al. Cell Mol Neurobiol. 2026 Dec;46(NA). PMC12988092, F2

Transition from npBAF to nBAF complex during cortical development. The model illustrates how WNT signaling pathway, together with Pax6 and BAF53a-containing npBAF complexes, drives NSCs’ proliferation. Deletion of BAF53a renders NSCs unresponsive to pro-proliferative signals, halting their progression until the expression of BAF53b and the other nBAF subunits to progress through neural differentiation programs
